Glycolysis in Helicobacter pylori (strain DSM 105292 / G27)

Class: Carbohydrate degradation

Sub-pathway: D-glyceraldehyde 3-phosphate and glycerone phosphate from D-glucose
Step 2 of 4: Glucose-6-phosphate isomerase, gene pgi (HPG27_1110), UniProt B5Z8G1, EC 5.3.1.9
  alpha-D-glucose 6-phosphate = beta-D-fructose 6-phosphate [RHEA:11816]
  Location: Cytoplasm
  Evidence for the pathway: by sequence model

Sub-pathway: D-glyceraldehyde 3-phosphate from glycerone phosphate
Step 1 of 1: Triosephosphate isomerase, gene tpiA (HPG27_178), UniProt B5Z9W5, EC 5.3.1.1
  D-glyceraldehyde 3-phosphate = dihydroxyacetone phosphate [RHEA:18585]
  Location: Cytoplasm
  Function: Involved in the gluconeogenesis. Catalyzes stereospecifically the conversion of dihydroxyacetone phosphate (DHAP) to D-glyceraldehyde-3-phosphate (G3P).
  Evidence for the pathway: by sequence model

Sub-pathway: pyruvate from D-glyceraldehyde 3-phosphate
Step 4 of 5: Enolase, gene eno (HPG27_141), UniProt B5Z9S9, EC 4.2.1.11
  (2R)-2-phosphoglycerate = phosphoenolpyruvate + H2O [RHEA:10164]
  Cofactors: Mg(2+)
  Location: Cytoplasm. Secreted. Cell surface
  Function: Catalyzes the reversible conversion of 2-phosphoglycerate (2-PG) into phosphoenolpyruvate (PEP). It is essential for the degradation of carbohydrates via glycolysis.
  Evidence for the pathway: by sequence model
